Selenocysteinyl-tRNA(Sec) biosynthesis in Halobacterium salinarum (strain ATCC 700922 / JCM 11081 / NRC-1) (Halobacterium halobium)

Class: Aminoacyl-tRNA biosynthesis

Sub-pathway: L-seryl-tRNA(Sec) from L-serine and tRNA(Sec)
Step 1 of 1: Serine--tRNA ligase, gene serS (VNG_2072G), UniProt Q9HNJ8, EC 6.1.1.11
  tRNA(Ser) + L-serine + ATP = L-seryl-tRNA(Ser) + AMP + diphosphate + H(+) [RHEA:12292]
  tRNA(Sec) + L-serine + ATP = L-seryl-tRNA(Sec) + AMP + diphosphate + H(+) [RHEA:42580]
  Location: Cytoplasm
  Function: Catalyzes the attachment of serine to tRNA(Ser). Is also able to aminoacylate tRNA(Sec) with serine, to form the misacylated tRNA L-seryl-tRNA(Sec), which will be further converted into selenocysteinyl-tRNA(Sec).
  Evidence for the pathway: by sequence model
